Caption: (a) Cartoon of the signaling pathway with both transmembrane units in a lipid bilayer. (I) The general concept shows the designed release of thiopyridine from the precursor 12. (II) Docking of the primary messenger followed by the induced SN2‐type displacement of thiopyridine results in disulfide‐bridged TM unit 13. (b) External reduction of oppositely orientated disulfide 11 by a water‐soluble phoshine. (c) Background‐, signal‐, and reduction‐dependence on the composition of the lipid. (d) Key experiments in which both TM units are embedded in the mixed DMPC/DPPC vesicles: the double absorption increase is a result of the consecutive addition of the primary messenger and the reducing agent. (e) Messenger‐filled liposomes are exposed to ninhydrin (no messenger penetration for 45 min) and to Triton X (lysis of the vesicle). (f) Conceivable inter‐vesicle reaction by DET crosslink.
Paper: Artificial Signal Transduction. Robert Bekus, et al. ChemistryOpen. 2020 Jun;9(6):667-682. PMC7271652, Figure 5
Pathway figure: Cartoon of the signaling pathway with both transmembrane units in a lipid bilayer
